Relations of Homo sapiens KCTD17 in Comparative Toxicogenomics Database, through Pathway Commons
Pathway Commons computed the links between genes from records about chemicals. Many just mean that two genes share a chemical or a treatment in the cited papers.

KCTD17 has its expression controlled by INS [PMID 28628672].
KCTD17 is affected by 3-isobutyl-1-methyl-7H-xanthine [PMID 28628672]; N(alpha)-methyl-L-tryptophan [PMID 31054353]; Selenium [PMID 19244175]; Vitamin E [PMID 19244175]; acrolein [PMID 32699268]; acrylamide [PMID 32763439]; alpha-pinene [PMID 32699268]; aristolochic acid A [PMID 33212167]; benzo[a]pyrene [PMID 27901495]; bisphenol F [PMID 28628672]; cisplatin [PMID 27392435]; dexamethasone [PMID 28628672]; dicrotophos [PMID 28302478]; doxorubicin [PMID 29803840]; hydroquinone O-beta-D-glucopyranoside [PMID 17103032]; indometacin [PMID 28628672]; kojic acid [PMID 16595896]; ozone [PMID 32699268]; paracetamol [PMID 29067470]; valproic acid [PMID 29154799]; volatile organic compound [PMID 32699268].